toe1 (ZFIN:ZDB-GENE-070912-533)
GO-CAM causal activity model. Organism: Danio rerio.

Annotated activities:
- toe1 acts causally upstream of or within neuron cellular homeostasis [mutant phenotype: PMID 28092684]
- toe1 acts causally upstream of or within brain development [mutant phenotype: PMID 28092684]